Ifnar2: innate immunity interactions
Curated in InnateDB. Organism: Mus musculus.

- Crebbp interacts with Ifnar2 (physical association). anti bait coimmunoprecipitation, fibroblast, PMID 17923090; affinity chromatography technology, PMID 17923090
- Ep300 interacts with Ifnar2 (physical association). anti bait coimmunoprecipitation, fibroblast, PMID 17923090
- IFNB1 interacts with Ifnar2 (physical association; IFNB1 dna). blue native page, PMID 23872679
- Ifnar2 interacts with Irf9 (physical association). anti bait coimmunoprecipitation, fibroblast, embryonic fibroblast cell line, PMID 17923090; affinity chromatography technology, PMID 17923090
- Stat1 interacts with Ifnar2 (physical association). coimmunoprecipitation, PMID 18083102
- Tal1 interacts with Ifnar2 (physical association; Ifnar2 dna). chromatin immunoprecipitation assay, hematopoietic progenitor cell, hematopoietic cell line, PMID 19346495